MNXR130739: reaction in the MetaNetX namespace

Reaction: coumarin 120 (MNXM16857) + t-Butyloxycarbonyl-Phe-Ser-Arg (MNXM169201) = t-Butyloxycarbonyl-Phe-Ser-Arg-4-methylcoumarin-7-ylamide (MNXM169202) + H2O (WATER)
Not balanced or not checked.
Compounds:
- coumarin 120 (MNXM16857; chebi:51771), C10H9NO2, charge 0, SMILES CC1=CC(=O)OC2=CC(N)=CC=C12
- t-Butyloxycarbonyl-Phe-Ser-Arg (MNXM169201; sabiorkM:26887)
- t-Butyloxycarbonyl-Phe-Ser-Arg-4-methylcoumarin-7-ylamide (MNXM169202; sabiorkM:26888)
- H2O (WATER; mnx:WATER), H2O, charge 0, SMILES [H]O[H]
EC numbers: 3.4.21

The same reaction in each source database:
- SABIO-RK 11725: H2O + t-Butyloxycarbonyl-Phe-Ser-Arg-4-methylcoumarin-7-ylamide = NH2Mec + t-Butyloxycarbonyl-Phe-Ser-Arg
